EC 2.5.1.7: UDP-N-acetylglucosamine 1-carboxyvinyltransferase (BRENDA) (part 1 of 5)
Reaction: phosphoenolpyruvate + UDP-N-acetyl-alpha-D-glucosamine = phosphate + UDP-N-acetyl-3-O-(1-carboxyvinyl)-alpha-D-glucosamine
Class: Transferases > Transferring alkyl or aryl groups, other than methyl groups > Transferring alkyl or aryl groups, other than methyl groups (only sub-subclass identified to date)
Synonyms: enol-pyruvyltransferase, enolpyruvyl UDP-GlcNAc synthase, enoylpyruvate transferase, enoylpyruvatetransferase, EPT, More, MurA, MurA transferase, MurAA, MurZ, phosphoenolpyruvate-UDP-acetylglucosamine-3-enolpyruvyltransferase, phosphoenolpyruvate:UDP-2-acetamido-2-deoxy-D-glucose 2-enoyl-1-carboxyethyltransferase, phosphoenolpyruvate:uridine diphosphate N-acetylglucosamine enolpyruvyltransferase, phosphoenolpyruvate:uridine-5'-diphospho-N-acetyl-2-amino-2-deoxyglucose-3-enolpyruvyltransferase, phosphopyruvate-uridine diphosphoacetylglucosamine pyruvatetransferase, pyruvate-UDP-acetylglucosamine transferase, pyruvate-uridine diphospho-N-acetyl-glucosamine transferase, pyruvate-uridine diphospho-N-acetylglucosamine transferase, pyruvatetransferase, phosphoenolpyruvate-uridine diphosphoacetylglucosamine, pyruvic-uridine diphospho-N-acetylglucosaminyltransferase, UDP-GlcNAc enolpyruvyl transferase, UDP-N-acetylglucosamine 1-carboxyvinyl transferase, UDP-N-acetylglucosamine 1-carboxyvinyl-transferase, UDP-N-acetylglucosamine 1-carboxyvinyltransferase, UDP-N-acetylglucosamine enolpyruvyl transferase, UDP-N-acetylglucosamine enolpyruvyltransferase, UDP-N-acetylglucosamine enoylpyruvyltransferase, UDP-NAG enolpyruvyl transferase, UNAG enolpyruvyl transferase
BRENDA pathways: peptidoglycan biosynthesis
KEGG pathways: Amino sugar and nucleotide sugar metabolism; Peptidoglycan biosynthesis
MetaCyc pathways: UDP-N-acetylmuramoyl-pentapeptide biosynthesis I (meso-diaminopimelate containing); UDP-N-acetylmuramoyl-pentapeptide biosynthesis II (lysine-containing); UDP-N-acetylmuramoyl-pentapeptide biosynthesis III (meso-diaminopimelate containing); peptidoglycan recycling I

Protein:
- Enterobacter cloacae, Enterobacter cloacae NRC 492, Bacillus cereus, Bacillus cereus T, Escherichia coli K-235, Staphylococcus epidermidis, Staphylococcus epidermidis Texas 26, Escherichia coli, Haemophilus influenzae, Pseudomonas aeruginosa, Staphylococcus aureus, Enterococcus faecalis, Streptococcus pneumoniae, Escherichia coli JM109, Staphylococcus aureus SH1000, Acinetobacter baumannii, Wolbachia sp., Mycobacterium tuberculosis, Mycobacterium tuberculosis H37Rv, Mycolicibacterium smegmatis, Mycolicibacterium smegmatis mc(2)155 / ATCC 700084 [Gunetileke 1968, Zemell 1975a, Zemell 1975b, Venkateswaran 1973, Wickus 1973, Anwar 1980, Kim 1996, Schoenbrunn 1996, Mizyed 2005, Byczynski 2003, Eschenburg 2003, Zhang 2006, Klein 2006, Yoon 2005, Molina-Lopez 2006, Dunsmore 2008, Blake 2009, Dube 2010, Vesic 2012, Gautam 2011, Han 2011, Miller 2010, Kaur 2013, Hrast 2014, Shigetomi 2013]
- further papers [Han 2013, Shahab 2014, Xu 2014, Lima 2017, Sonkar 2019, Sonkar 2017]
- 2 genes murA1 and murA2, 2 isoforms of enzyme MurA; Streptococcus pneumoniae [Du 2000]
- K-12 strain KMBL-146; Escherichia coli [Venkateswaran 1973]
- K-12; MurA; Escherichia coli [Dai 2002]
- MurA; Escherichia coli, Escherichia coli MurA, Enterobacter cloacae DSM 30054, Chlamydia trachomatis MurA [Kim 1996, Schonbrunn 1998, Krekel 2000, Dai 2002, Samland 2001b, McCoy 2003]
- MurA; gene murA; serovar L2; Chlamydia trachomatis [McCoy 2003]
- MurA; recombinant purified enzyme; Enterobacter cloacae [Schonbrunn 1998, Krekel 2000, Samland 2001b]
- MurZ; Escherichia coli, Escherichia coli MurZ [Kim 1995a, Kim 1995b]
- Nr. 30054; Enterobacter cloacae, Enterobacter cloacae DSM 30054 [Wanke 1992]
- gene murA; Escherichia coli [Skarzynski 1996]
- gene murZ; MurZ; Escherichia coli [Kim 1995b]
- isoforms MurA1, murA2; Bacillus anthracis [Kedar 2008]
- H2DMJ3; uncultured bacterium [Cheng 2013]
- murA (B5F9P4); Aliivibrio fischeri, Aliivibrio fischeri MJ11 [Bensen 2012]
- murA (B6DVJ7); Aliivibrio fischeri [Kumar 2009]
- murA (P0A749); Escherichia coli, Escherichia coli K12 [Dunsmore 2008, Steinbach 2008, Jackson 2009, Gautam 2011, Boulhissa 2020, Mihalovits 2019]
- murA (P0A749) (gene murZ, at 69.3 min of the chromosome); Escherichia coli [Marquardt 1992]
- murA (P0A749) (murA instead of murZ is recommended to be used to designate the gene at 69.3 min of the chromosome); Escherichia coli [Brown 1995]
- murA (P33038); Enterobacter cloacae [Thomas 2004, Eschenburg 2005a, Eschenburg 2005b, Gautam 2011, Zhu 2012]
- murA (P33038) (MurA); Enterobacter cloacae, Enterobacter cloacae DSM 30054 [Krekel 1999, Samland 1999, Samland 2001a]
- murA (P33038) (murA (P33038): MurA; murA (P33038): recombinant purified enzyme); Enterobacter cloacae [Samland 2001a]
- murA (P45025); Haemophilus influenzae [Yoon 2008, Jin 2009]
- murA (P9WJM1); Mycobacterium tuberculosis, Mycobacterium tuberculosis H37Rv, Mycobacterium tuberculosis ATCC 25618 [Gautam 2011, Babajan 2011, Alhaji Isa 2018]
- murA (Q49K92) (strain ATCC VR1471); Simkania negevensis [Griffiths 2006]
- murA (Q8GNY2) (strain ATCC 1470); Waddlia chondrophila [Griffiths 2006]
- murA (Q8RIQ1); Fusobacterium nucleatum subsp. nucleatum, Fusobacterium nucleatum subsp. nucleatum ATCC 25586 [Kumar 2017]

Reaction and mechanism:
- phosphoenolpyruvate + UDP-N-acetyl-alpha-D-glucosamine = phosphate + UDP-N-acetyl-3-O-(1-carboxyvinyl)-alpha-D-glucosamine (Asn23 and Asp305 are essential in the active site); Enterobacter cloacae [Samland 2001b]
- phosphoenolpyruvate + UDP-N-acetyl-alpha-D-glucosamine = phosphate + UDP-N-acetyl-3-O-(1-carboxyvinyl)-alpha-D-glucosamine (Cys115 in the active site can act as proton donor, necessary for activity, or as a nucleophile); Enterobacter cloacae [Krekel 2000]
- phosphoenolpyruvate + UDP-N-acetyl-alpha-D-glucosamine = phosphate + UDP-N-acetyl-3-O-(1-carboxyvinyl)-alpha-D-glucosamine (Cys115 is the active site nucleophile); Escherichia coli, Enterobacter cloacae [Kim 1996, Skarzynski 1996, Schoenbrunn 1996]
- phosphoenolpyruvate + UDP-N-acetyl-alpha-D-glucosamine = phosphate + UDP-N-acetyl-3-O-(1-carboxyvinyl)-alpha-D-glucosamine (D305 has a dual role as a general base and an essential binding partner to UDP-GlcNAc); Enterobacter cloacae [Samland 2001b]
- phosphoenolpyruvate + UDP-N-acetyl-alpha-D-glucosamine = phosphate + UDP-N-acetyl-3-O-(1-carboxyvinyl)-alpha-D-glucosamine (Lys22 is located near the active site and involved in substrate binding); Enterobacter cloacae [Samland 1999]
- phosphoenolpyruvate + UDP-N-acetyl-alpha-D-glucosamine = phosphate + UDP-N-acetyl-3-O-(1-carboxyvinyl)-alpha-D-glucosamine (N23 is responsible for stabilization of transition states); Enterobacter cloacae [Samland 2001b]
- phosphoenolpyruvate + UDP-N-acetyl-alpha-D-glucosamine = phosphate + UDP-N-acetyl-3-O-(1-carboxyvinyl)-alpha-D-glucosamine (active site SH-group); Enterobacter cloacae [Anwar 1980]
- phosphoenolpyruvate + UDP-N-acetyl-alpha-D-glucosamine = phosphate + UDP-N-acetyl-3-O-(1-carboxyvinyl)-alpha-D-glucosamine (enyme exhibits an open conformation when substrate-free, and a closed, tightly-packed conformation upon substrate binding); Enterobacter cloacae [Krekel 1999, Samland 2001b]
- phosphoenolpyruvate + UDP-N-acetyl-alpha-D-glucosamine = phosphate + UDP-N-acetyl-3-O-(1-carboxyvinyl)-alpha-D-glucosamine (exchange of cysteine to aspartate in the active site); Chlamydia trachomatis [McCoy 2003]
- phosphoenolpyruvate + UDP-N-acetyl-alpha-D-glucosamine = phosphate + UDP-N-acetyl-3-O-(1-carboxyvinyl)-alpha-D-glucosamine (intramolecular general acid catalysis through protonation of the bridging oxygen of the phosphate); Escherichia coli [Byczynski 2003]
- phosphoenolpyruvate + UDP-N-acetyl-alpha-D-glucosamine = phosphate + UDP-N-acetyl-3-O-(1-carboxyvinyl)-alpha-D-glucosamine (mechanism); Escherichia coli, Enterobacter cloacae [Kim 1995b, Krekel 1999, Krekel 2000, Samland 2001b]
- phosphoenolpyruvate + UDP-N-acetyl-alpha-D-glucosamine = phosphate + UDP-N-acetyl-3-O-(1-carboxyvinyl)-alpha-D-glucosamine (mechanism, formation of a covalent intermediate between enzyme and enolpyruvate moiety); Enterobacter cloacae [Zemell 1975b]
- phosphoenolpyruvate + UDP-N-acetyl-alpha-D-glucosamine = phosphate + UDP-N-acetyl-3-O-(1-carboxyvinyl)-alpha-D-glucosamine (structure analysis of conformational changes upon substrate binding); Enterobacter cloacae [Schonbrunn 1998]
- phosphoenolpyruvate + UDP-N-acetyl-alpha-D-glucosamine = phosphate + UDP-N-acetyl-3-O-(1-carboxyvinyl)-alpha-D-glucosamine (tetrahedral reaction intermediate, overall addition-elimination reaction is halted after the addition step); Enterobacter cloacae [Eschenburg 2003]
- phosphoenolpyruvate + UDP-N-acetyl-alpha-D-glucosamine = phosphate + UDP-N-acetyl-3-O-(1-carboxyvinyl)-alpha-D-glucosamine (the addition step proceeds with protonation of C-3 of phosphoenolpyruvate from the 2-si face); Escherichia coli [Kim 1995a]
- phosphoenolpyruvate + UDP-N-acetyl-alpha-D-glucosamine = phosphate + UDP-N-acetyl-3-O-(1-carboxyvinyl)-alpha-D-glucosamine (thermodynamical investigation of substrate binding and binding of inhibitory substrate analogue fosfomycin); Enterobacter cloacae [Samland 2001a]

Natural substrates and products:
- phosphoenolpyruvate + UDP-N-acetyl-alpha-D-glucosamine -> phosphate + UDP-N-acetyl-3-O-(1-carboxyvinyl)-alpha-D-glucosamine; Acinetobacter baumannii, Escherichia coli, Enterobacter cloacae, Haemophilus influenzae, Wolbachia sp., Mycolicibacterium smegmatis, Mycobacterium tuberculosis, Mycolicibacterium smegmatis mc(2)155 / ATCC 700084, Mycobacterium tuberculosis H37Rv, Pseudomonas aeruginosa, Escherichia coli K12, Mycobacterium tuberculosis ATCC 25618, Fusobacterium nucleatum subsp. nucleatum, Fusobacterium nucleatum subsp. nucleatum ATCC 25586 [Kaur 2013, Hrast 2014, Shigetomi 2013, Han 2013, Shahab 2014, Xu 2014, Lima 2017, Boulhissa 2020, Alhaji Isa 2018, Kumar 2017]
- phosphoenolpyruvate + UDP-N-acetyl-alpha-D-glucosamine -> phosphate + UDP-N-acetyl-3-O-(1-carboxyvinyl)-alpha-D-glucosamine (the enzyme catalyzes the first committed step of peptidoglycan biosynthesis); Acinetobacter baumannii [Sonkar 2019, Sonkar 2017]
- phosphoenolpyruvate + UDP-N-acetyl-alpha-D-glucosamine -> phosphate + UDP-N-acetyl-3-O-(1-carboxyvinyl)-alpha-D-glucosamine (the enzyme catalyzes the first step in the biosynthesis of the bacterial cell wall); Escherichia coli [Mihalovits 2019]
- phosphoenolpyruvate + UDP-N-acetyl-D-glucosamine -> phosphate + UDP-N-acetyl-3-(1-carboxyvinyl)-D-glucosamine; Escherichia coli, Pseudomonas aeruginosa [Dube 2010]
- phosphoenolpyruvate + UDP-N-acetyl-D-glucosamine -> phosphate + UDP-N-acetyl-3-(1-carboxyvinyl)-D-glucosamine (enzyme activity is essential for the organism, the 2 isoforms can substitute for each other); Streptococcus pneumoniae [Du 2000]
- phosphoenolpyruvate + UDP-N-acetyl-D-glucosamine -> phosphate + UDP-N-acetyl-3-(1-carboxyvinyl)-D-glucosamine (enzyme catalyzes the first committed step in the biosynthesis of bacterial cell wall peptidoglycan); Enterobacter cloacae, Enterobacter cloacae DSM 30054, Escherichia coli, Escherichia coli MurZ [Zemell 1975a, Wanke 1992, Anwar 1980, Kim 1995b, Skarzynski 1996, Schoenbrunn 1996]
- phosphoenolpyruvate + UDP-N-acetyl-D-glucosamine -> phosphate + UDP-N-acetyl-3-(1-carboxyvinyl)-D-glucosamine (pathway for biosynthesis of UDP-N-acetylmuramic acid); Enterobacter cloacae, Enterobacter cloacae NRC 492, Escherichia coli, Escherichia coli K-235 [Gunetileke 1968, Venkateswaran 1973]
- phosphoenolpyruvate + UDP-N-acetyl-D-glucosamine -> phosphate + UDP-N-acetyl-3-(1-carboxyvinyl)-D-glucosamine (peptidoglycan formation is essential for progression through the developmental cycle as well as for cell division); Chlamydia trachomatis, Chlamydia trachomatis MurA [McCoy 2003]
- phosphoenolpyruvate + UDP-N-acetyl-D-glucosamine -> phosphate + UDP-N-acetyl-3-O-(1-carboxyvinyl)-D-glucosamine; Aliivibrio fischeri, Escherichia coli, Staphylococcus aureus [Kumar 2009, Jackson 2009, Blake 2009]

Substrates and products:
- MurA has also ATPase activity; Pseudomonas aeruginosa [Molina-Lopez 2006]
- no activity with (Z)-phosphoenol-2-oxobutyrate, phosphoenol-3-bromopyruvate and phosphoenol-3-phenylpyruvate; Enterobacter cloacae [Anwar 1980]
- the enzyme does not display appreciable catalytic activity with UDP-N-acetyl-D-galactosamine as a substrate; Enterobacter cloacae [Zhu 2012]
- phosphoenol-2-oxobutyrate + UDP-N-acetyl-D-glucosamine -> phosphate + UDP-N-acetylglucosaminyl-enol-2-oxobutyrate; Enterobacter cloacae [Anwar 1980]
- phosphoenolpyruvate + UDP-N-acetyl-alpha-D-glucosamine -> phosphate + UDP-N-acetyl-3-O-(1-carboxyvinyl)-alpha-D-glucosamine; Acinetobacter baumannii, Escherichia coli [Sonkar 2019, Sonkar 2017, Mihalovits 2019]
- phosphoenolpyruvate + UDP-N-acetyl-D-glucosamine -> phosphate + UDP-N-acetyl-3-(1-carboxyvinyl)-D-glucosamine; Enterobacter cloacae, Enterobacter cloacae DSM 30054, Escherichia coli, Escherichia coli MurZ, Streptococcus pneumoniae, Escherichia coli MurA, Chlamydia trachomatis, Chlamydia trachomatis MurA, Simkania negevensis, Waddlia chondrophila, Pseudomonas aeruginosa [Wanke 1992, Marquardt 1992, Brown 1995, Kim 1995a, Kim 1995b, Schoenbrunn 1996, Du 2000, Dai 2002, McCoy 2003, Zhang 2006, Klein 2006, Griffiths 2006, Molina-Lopez 2006]
- phosphoenolpyruvate + UDP-N-acetyl-D-glucosamine -> phosphate + UDP-N-acetyl-3-(1-carboxyvinyl)-D-glucosamine (product: i.e. UDP-N-acetyl-D-glucosamine-enolpyruvate); Enterobacter cloacae, Escherichia coli, Bacillus cereus, Escherichia coli K-235, Bacillus cereus T, Staphylococcus epidermidis, Staphylococcus epidermidis Texas 26, Escherichia coli MurA [Zemell 1975a, Venkateswaran 1973, Wickus 1973, Anwar 1980, Kim 1996]
- phosphoenolpyruvate + UDP-N-acetyl-D-glucosamine -> phosphate + UDP-N-acetyl-3-(1-carboxyvinyl)-D-glucosamine (substrate binding structure); Escherichia coli, Enterobacter cloacae, Enterobacter cloacae DSM 30054 [Skarzynski 1996, Schonbrunn 1998]
- phosphoenolpyruvate + UDP-N-acetyl-D-glucosamine -> UDP-N-acetyl-3-O-(1-carboxyvinyl)-D-glucosamine + phosphate; Aliivibrio fischeri, Aliivibrio fischeri MJ11, Enterococcus faecalis, Haemophilus influenzae, Mycobacterium tuberculosis, Mycobacterium tuberculosis H37Rv [Bensen 2012, Vesic 2012, Han 2011, Babajan 2011]
- phosphoenolpyruvate + UDP-N-acetyl-D-glucosamine <=> phosphate + UDP-N-acetyl-3-(1-carboxyvinyl)-D-glucosamine; Enterobacter cloacae, Enterobacter cloacae DSM 30054 [Krekel 1999, Krekel 2000, Samland 2001a, Samland 2001b, Eschenburg 2005b]
- phosphoenolpyruvate + UDP-N-acetyl-D-glucosamine <=> phosphate + UDP-N-acetyl-3-(1-carboxyvinyl)-D-glucosamine (product: i.e. UDP-N-acetyl-D-glucosamine-enolpyruvate); Enterobacter cloacae [Zemell 1975b]
- phosphoenolpyruvate + UDP-N-acetyl-D-glucosamine <=> phosphate + UDP-N-acetyl-3-(1-carboxyvinyl)-D-glucosamine (specific for phosphoenolpyruvate and UDP-N-acetyl-D-glucosamine; product: i.e. UDP-N-acetyl-D-glucosamine-enolpyruvate); Enterobacter cloacae, Enterobacter cloacae NRC 492 [Gunetileke 1968]
- phosphoenolpyruvate + UDP-N-acetyl-D-glucosamine <=> phosphate + UDP-N-acetyl-3-(1-carboxyvinyl)-D-glucosamine (substrate binding structure); Enterobacter cloacae, Enterobacter cloacae DSM 30054 [Samland 1999]
- phosphoenolpyruvate + UDP-N-acetyl-D-glucosamine <=> phosphate + UDP-N-acetyl-3-(1-carboxyvinyl)-D-glucosamine (thermodynamic parameters of substrate binding, wild-type, C115S and K22 mutants); Enterobacter cloacae, Enterobacter cloacae DSM 30054 [Samland 1999]
- phosphoenolpyruvate + UDP-N-acetyl-D-glucosamine <=> UDP-N-acetyl-3-O-(1-carboxyvinyl)-D-glucosamine + phosphate; Staphylococcus aureus, Pseudomonas aeruginosa, Streptococcus pneumoniae, Escherichia coli, Enterobacter cloacae, Mycobacterium tuberculosis, Mycobacterium tuberculosis H37Rv, Escherichia coli JM109, Staphylococcus aureus SH1000 [Gautam 2011, Miller 2010, Zhu 2012]

References:
[Gunetileke 1968] Gunetileke, K.G.; Anwar, R.A. Biosynthesis of uridine diphospho-N-acetylmuramic acid. II. Purification and properties of pyruvate-uridine diphospho-N-acetylglucosamine transferase and characterization of uridine diphospho-N-acetylenopyruvylglucosamine (1968), J. Biol. Chem., 243, 5770-5778.
[Zemell 1975a] Zemell, R.I.; Anwar, R.A. Pyruvate-uridine diphospho-N-acetylglucosamine transferase. Purification to homogeneity and feedback inhibition (1975), J. Biol. Chem., 250, 3185-3192.
[Zemell 1975b] Zemell, R.I.; Anwar, R.A. Mechanism of pyruvate-uridine diphospho-N-acetylglucosamine transferase. Evidence for an enzyme-enolpyruvate intermediate (1975), J. Biol. Chem., 250, 4959-4964.
[Venkateswaran 1973] Venkateswaran, P.S.; Lugtenberg, E.J.J.; Wu, H.C. Inhibition of phosphoenolpyruvate:uridine diphosphate N-acetylglucosamine enolpyruvyltransferase by uridine diphosphate N-acetylmuramyl peptides (1973), Biochim. Biophys. Acta, 293, 570-574.
[Wickus 1973] Wickus, G.G.; Strominger, J.L. Partial purification and properties of the pyruvate-uridine diphospho-N-acetylglucosamine transferase from Staphylococcus epidermidis (1973), J. Bacteriol., 113, 287-290.
[Wanke 1992] Wanke, C.; Falchetto, R.; Amrhein, N. The UDP-N-acetylglucosamine 1-carboxyvinyl-transferase of Enterobacter cloacae. Molecular cloning, sequencing of the gene and overexpression of the enzyme (1992), FEBS Lett., 301, 271-276.
[Marquardt 1992] Marquardt, J.L.; Siegele, D.A.; Kolter, R.; Walsh, C.T. Cloning and sequencing of Escherichia coli murZ and purification of its product, a UDP-N-acetylglucosamine enolpyruvyl transferase (1992), J. Bacteriol., 174, 5748-5752.
[Anwar 1980] Anwar, R.A.; Vlaovic, M. Effect of phosphoenolpyruvate analogs on the activity of enoylpyruvate transferase and the effect of UDP-N-acetylglucosamine on the reactivity of the active site SH group (1980), Biochim. Biophys. Acta, 616, 389-394.
[Brown 1995] Brown, E.D.; Vivas, E.I.; Walsh, C.T.; Kolter, R. MurA (MurZ), the enzyme that catalyzes the first committed step in peptidoglycan biosynthesis, is essential in Escherichia coli (1995), J. Bacteriol., 177, 4194-4197.
[Kim 1995a] Kim, D.H.; Lees, W.J.; Walsh, C.T. Stereochemical analysis of the tetrahedral adduct formed at the active site of UDP-GlcNAc enolpyruvyl transferase from the pseudosubstrates, (E)- and (Z)-3-fluorophosphoenolpyruvate, in D2O (1995), J. Am. Chem. Soc., 117, 6380-6381.
[Kim 1995b] Kim, D.H.; Lees, W.J.; Haley, T.M.; Walsh, C.T. Kinetic characterization of the inactivation of UDP-GlcNAc enolpyruvyl transferase by (Z)-3-fluorophosphoenolpyruvate: evidence for two oxocarbenium ion intermediates in enolpyruvyl transfer catalysis (1995), J. Am. Chem. Soc., 117, 1494-1502.
[Kim 1996] Kim, D.H.; Lees, W.J.; Kempsell, K.E.; Lane, W.S.; Duncan, K.; Walsh, C.T. Characterization of a Cys115 to Asp substitution in the Escherichia coli cell wall biosynthetic enzyme UDP-GlcNAc enolpyruvyl transferase (MurA) that confers resistance to inactivation by the antibiotic fosfomycin (1996), Biochemistry, 35, 4923-4928.
[Skarzynski 1996] Skarzynski, T.; Mistry, A.; Wonacott, A.; Hutchinson, S.E.; Kelly, V.A.; Duncan, K. Structure of UDP-N-acetylglucosamine enolpyruvyl transferase, and enzyme essential for the synthesis of bacterial peptidoglycan, complexed with substrate UDP-N-acetylglucosamine and the drug fosfomycin (1996), Structure, 4, 1465-1474.
[Schoenbrunn 1996] Schoenbrunn, E.; Sack, S.; Eschenburg, S.; Perrakis, A.; Krekel, F.; Amrhein, N.; Mandelkow, E. Crystal structure of UDP-N-acetylglucosamine enolpyruvyltransferase, the target of the antibiotic fosfomycin (1996), Structure, 4, 1065-1075.
[Schonbrunn 1998] Schonbrunn, E.; Svergun, D.I.; Amrhein, N.; Koch, M.H.J. Studies on the conformational changes in the bacterial cell wall biosynthetic enzyme UDP-N-acetylglucosamine enolpyruvyltransferase (MurA) (1998), Eur. J. Biochem., 253, 406-412.
[Krekel 1999] Krekel, F.; Oecking, C.; Amrhein, N.; Macheroux, P. Substrate and inhibitor-induced conformational changes in the structurally related enzymes UDP-N-acetylglucosamine enolpyruvyl transferase (MurA) and 5-enolpyruvylshikimate 3-phosphate synthase (EPSPS) (1999), Biochemistry, 38, 8864-8878.
[Samland 1999] Samland, A.K.; Amrhein, N.; Macheroux, P. Lysine 22 in UDP-N-acetylglucosamine enolpyruvyl transferase from Enterobacter cloacae is crucial for enzymatic activity and the formation of covalent adducts with the substrate phosphoenolpyruvate and the antibiotic fosfomycin (1999), Biochemistry, 38, 13162-13169.
[Du 2000] Du, W.; Brown, J.R.; Sylvester, D.R.; Huang, J.; Chalker, A.F.; So, C.Y.; Holmes, D.J.; Payne, D.J.; Wallis, N.G. Two active forms of UDP-N-acetylglucosamine enolpyruvyl transferase in gram-positive bacteria (2000), J. Bacteriol., 182, 4146-4152.
[Krekel 2000] Krekel, F.; Samland, A.K.; Macheroux, P.; Amrhein, N.; Evans, J.N.S. Determination of the pKa value of C115 in MurA (UDP-N-acetylglucosamine enolpyruvyltransferase) from Enterobacter cloacae (2000), Biochemistry, 39, 12671-12677.
[Dai 2002] Dai, H.J.; Parker, C.N.; Bao, J.J. Characterization and inhibition study of MurA enzyme by capillary electrophoresis (2002), J. Chromatogr. B, 766, 123-132.
[Samland 2001a] Samland, A.K.; Jelesarov, I.; Kuhn, R.; Amrhein, N.; Macheroux, P. Thermodynamic characterization of ligand-induced conformational changes in UDP-N-acetylglucosamine enolpyruvyl transferase (2001), Biochemistry, 40, 9950-9956.
[Samland 2001b] Samland, A.K.; Etezady-Esfarjani, T.; Amrhein, N.; Macheroux, P. Asparagine 23 and aspartate 305 are essential residues in the active site of UDP-N-acetylglucosamine enolpyruvyl transferase from Enterobacter cloacae (2001), Biochemistry, 40, 1550-1559.
[McCoy 2003] McCoy, A.J.; Sandlin, R.C.; Maurelli, A.T. In vitro and in vivo functional activity of Chlamydia MurA, a UDP-N-acetylglucosamine enolpyruvyl transferase involved in peptidoglycan synthesis and fosfomycin resistance (2003), J. Bacteriol., 185, 1218-1228.
[Mizyed 2005] Mizyed, S.; Oddone, A.; Byczynski, B.; Hughes, D.W.; Berti, P.J. UDP-N-acetylmuramic acid (UDP-MurNAc) is a potent inhibitor of MurA (enolpyruvyl-UDP-GlcNAc synthase) (2005), Biochemistry, 44, 4011-4017.
[Thomas 2004] Thomas, A.M.; Ginj, C.; Jelesarov, I.; Amrhein, N.; Macheroux, P. Role of K22 and R120 in the covalent binding of the antibiotic fosfomycin and the substrate-induced conformational change in UDP-N-acetylglucosamine enolpyruvyl transferase (2004), Eur. J. Biochem., 271, 2682-2690.
[Byczynski 2003] Byczynski, B.; Mizyed, S.; Berti, P.J. Nonenzymatic breakdown of the tetrahedral (alpha-carboxyketal phosphate) intermediates of MurA and AroA, two carboxyvinyl transferases. Protonation of different functional groups controls the rate and fate of breakdown (2003), J. Am. Chem. Soc., 125, 12541-12550.
[Eschenburg 2003] Eschenburg, S.; Kabsch, W.; Healy, M.L.; Schonbrunn, E. A new view of the mechanisms of UDP-N-acetylglucosamine enolpyruvyl transferase (MurA) and 5-enolpyruvylshikimate-3-phosphate synthase (AroA) derived from X-ray structures of their tetrahedral reaction intermediate states (2003), J. Biol. Chem., 278, 49215-49222.
[Eschenburg 2005a] Eschenburg, S.; Priestman, M.A.; Abdul-Latif, F.A.; Delachaume, C.; Fassy, F.; Schonbrunn, E. A novel inhibitor that suspends the induced fit mechanism of UDP-N-acetylglucosamine enolpyruvyl transferase (MurA) (2005), J. Biol. Chem., 280, 14070-14075.
[Zhang 2006] Zhang, F.; Berti, P.J. Phosphate analogues as probes of the catalytic mechanisms of MurA and AroA, two carboxyvinyl transferases (2006), Biochemistry, 45, 6027-6037.
[Eschenburg 2005b] Eschenburg, S.; Priestman, M.; Schoenbrunn, E. Evidence that the fosfomycin target Cys115 in UDP-N-acetylglucosamine enolpyruvyl transferase (MurA) is essential for product release (2005), J. Biol. Chem., 280, 3757-3763.
[Klein 2006] Klein, C.D.; Bachelier, A. Molecular modeling and bioinformatical analysis of the antibacterial target enzyme MurA from a drug design perspective (2006), J. Comput. Aided Mol. Des., 20, 621-628.
[Griffiths 2006] Griffiths, E.; Gupta, R.S. Lateral transfers of serine hydroxymethyltransferase (glyA) and UDP-N-acetylglucosamine enolpyruvyl transferase (murA) genes from free-living Actinobacteria to the parasitic chlamydiae (2006), J. Mol. Evol., 63, 283-296.
[Yoon 2005] Yoon, H.J.; Ku, M.J.; Ahn, H.J.; Lee, B.I.; Mikami, B.; Suh, S.W. Crystallization and preliminary X-ray crystallographic analysis of UDP-N-acetylglucosamine enolpyruvyl transferase from Haemophilus influenzae in complex with UDP-N-acetylglucosamine and fosfomycin (2005), Mol. Cell, 19, 398-401.
[Molina-Lopez 2006] Molina-Lopez, J.; Sanschagrin, F.; Levesque, R.C. A peptide inhibitor of MurA UDP-N-acetylglucosamine enolpyruvyl transferase: the first committed step in peptidoglycan biosynthesis (2006), Peptides, 27, 3115-3121.
[Kedar 2008] Kedar, G.C.; Brown-Driver, V.; Reyes, D.R.; Hilgers, M.T.; Stidham, M.A.; Shaw, K.J.; Finn, J.; Haselbeck, R.J. Comparison of the essential cellular functions of the two murA genes of Bacillus anthracis (2008), Antimicrob. Agents Chemother., 52, 2009-2013.
[Dunsmore 2008] Dunsmore, C.J.; Miller, K.; Blake, K.L.; Patching, S.G.; Henderson, P.J.; Garnett, J.A.; Stubbings, W.J.; Phillips, S.E.; Palestrant, D.J.; Angeles, J.D.; Leeds, J.A.; Chopra, I.; Fishwick, C.W. 2-Aminotetralones: novel inhibitors of MurA and MurZ (2008), Bioorg. Med. Chem. Lett., 18, 1730-1734.
[Steinbach 2008] Steinbach, A.; Scheidig, A.J.; Klein, C.D. The unusual binding mode of cnicin to the antibacterial target enzyme MurA revealed by X-ray crystallography (2008), J. Med. Chem., 51, 5143-5147.
[Yoon 2008] Yoon, H.; Lee, S.J.; Mikami, B.; Park, H.; Yoo, J.; Suh, S.W. Crystal structure of UDP-N-acetylglucosamine enolpyruvyl transferase from Haemophilus influenzae in complex with UDP-N-acetylglucosamine and fosfomycin (2008), Proteins Struct. Funct. Bioinform., 71, 1032-1037.
[Kumar 2009] Kumar, S.; Parvathi, A.; Hernandez, R.L.; Cadle, K.M.; Varela, M.F. Identification of a novel UDP-N-acetylglucosamine enolpyruvyl transferase (MurA) from Vibrio fischeri that confers high fosfomycin resistance in Escherichia coli (2009), Arch. Microbiol., 191, 425-429.
[Jackson 2009] Jackson, S.G.; Zhang, F.; Chindemi, P.; Junop, M.S.; Berti, P.J. Evidence of kinetic control of ligand binding and staged product release in MurA (enolpyruvyl UDP-GlcNAc synthase)-catalyzed reactions (2009), Biochemistry, 48, 11715-11723.
[Jin 2009] Jin, B.S.; Han, S.G.; Lee, W.K.; Ryoo, S.W.; Lee, S.J.; Suh, S.W.; Yu, Y.G. Inhibitory mechanism of novel inhibitors of UDP-N-acetylglucosamine enolpyruvyl transferase from Haemophilus influenzae (2009), J. Microbiol. Biotechnol., 19, 1582-1589.
[Blake 2009] Blake, K.L.; ONeill, A.J.; Mengin-Lecreulx, D.; Henderson, P.J.; Bostock, J.M.; Dunsmore, C.J.; Simmons, K.J.; Fishwick, C.W.; Leeds, J.A.; Chopra, I. The nature of Staphylococcus aureus MurA and MurZ and approaches for detection of peptidoglycan biosynthesis inhibitors (2009), Mol. Microbiol., 72, 335-343.
[Dube 2010] Dube, S.; Nanda, K.; Rani, R.; Kaur, N.; Nagpal, J.; Upadhyay, D.; Cliffe, I.; Saini, K.; Purnapatre, K. UDP-N-acetylglucosamine enolpyruvyl transferase from Pseudomonas aeruginosa (2010), World J. Microbiol. Biotechnol., 26, 1623-1629.
[Bensen 2012] Bensen, D.C.; Rodriguez, S.; Nix, J.; Cunningham, M.L.; Tari, L.W. Structure of MurA (UDP-N-acetylglucosamine enolpyruvyl transferase) from Vibrio fischeri in complex with substrate UDP-N-acetylglucosamine and the drug fosfomycin (2012), Acta Crystallogr. Sect. F, 68, 382-385.
[Vesic 2012] Vesic, D.; Kristich, C.J. MurAA is required for intrinsic cephalosporin resistance of Enterococcus faecalis (2012), Antimicrob. Agents Chemother., 56, 2443-2451.
[Gautam 2011] Gautam, A.; Rishi, P.; Tewari, R. UDP-N-acetylglucosamine enolpyruvyl transferase as a potential target for antibacterial chemotherapy: recent developments (2011), Appl. Microbiol. Biotechnol., 92, 211-225.
[Cheng 2013] Cheng, G.; Hu, Y.; Lu, N.; Li, J.; Wang, Z.; Chen, Q.; Zhu, B. Identification of a novel fosfomycin-resistant UDP-N-acetylglucosamine enolpyruvyl transferase (MurA) from a soil metagenome (2013), Biotechnol. Lett., 35, 273-278.
[Han 2011] Han, S.; Jin, B.; Lee, W.; Yu, Y. Kinetic properties of wild-type and C117D mutant UDP-N-acetylglucosamine enolpyruvyl transferase (MurA) from Haemophilus influenzae (2011), Bull. Korean Chem. Soc., 32, 2549-2552.
[Babajan 2011] Babajan, B.; Chaitanya, M.; Rajsekhar, C.; Gowsia, D.; Madhusudhana, P.; Naveen, M.; Chitta, S.K.; Anuradha, C.M. Comprehensive structural and functional characterization of Mycobacterium tuberculosis UDP-NAG enolpyruvyl transferase (Mtb-MurA) and prediction of its accurate binding affinities with inhibitors (2011), Interdiscip. Sci., 3, 204-216.
[Miller 2010] Miller, K.; Dunsmore, C.J.; Leeds, J.A.; Patching, S.G.; Sachdeva, M.; Blake, K.L.; Stubbings, W.J.; Simmons, K.J.; Henderson, P.J.; De Los Angeles, J.; Fishwick, C.W.; Chopra, I. Benzothioxalone derivatives as novel inhibitors of UDP-N-acetylglucosamine enolpyruvyl transferases (MurA and MurZ) (2010), J. Antimicrob. Chemother., 65, 2566-2573.
[Zhu 2012] Zhu, J.Y.; Yang, Y.; Han, H.; Betzi, S.; Olesen, S.H.; Marsilio, F.; Schoenbrunn, E. Functional consequence of covalent reaction of phosphoenolpyruvate with UDP-N-acetylglucosamine 1-carboxyvinyltransferase (MurA) (2012), J. Biol. Chem., 287, 12657-12667.
[Kaur 2013] Kaur, N.; Khokhar, M.; Jain, V.; Bharatam, P.V.; Sandhir, R.; Tewari, R. Identification of druggable targets for Acinetobacter baumannii via subtractive genomics and plausible inhibitors for MurA and MurB (2013), Appl. Biochem. Biotechnol., 171, 417-436.
[Hrast 2014] Hrast, M.; Sosic, I.; Sink, R.; Gobec, S. Inhibitors of the peptidoglycan biosynthesis enzymes MurA-F (2014), Bioorg. Chem., 55, 2-15.
[Shigetomi 2013] Shigetomi, K.; Olesen, S.H.; Yang, Y.; Mitsuhashi, S.; Schoenbrunn, E.; Ubukata, M. MurA as a primary target of tulipalin B and 6-tuliposide B (2013), Biosci. Biotechnol. Biochem., 77, 2517-2519.
[Han 2013] Han, S.G.; Lee, W.K.; Jin, B.S.; Lee, K.I.; Lee, H.H.; Yu, Y.G. Identification of novel irreversible inhibitors of UDP-N-acetylglucosamine enolpyruvyl transferase (MurA) from Haemophilus influenzae (2013), J. Microbiol. Biotechnol., 23, 329-334.
[Shahab 2014] Shahab, M.; Verma, M.; Pathak, M.; Mitra, K.; Misra-Bhattacharya, S. Cloning, expression and characterization of UDP-N-acetylglucosamine enolpyruvyl transferase (MurA) from Wolbachia endosymbiont of human lymphatic filarial parasite Brugia malayi (2014), PLoS ONE, 9, e99884.
[Xu 2014] Xu, L.; Wu, D.; Liu, L.; Zheng, Q.; Song, Y.; Ye, L.; Sha, S.; Kang, J.; Xin, Y.; Ma, Y. Characterization of mycobacterial UDP-N-acetylglucosamine enolpyruvyle transferase (MurA) (2014), Res. Microbiol., 165, 91-101.
[Lima 2017] Lima, A.H.; Dos Santos, A.M.; Alves, C.N.; Lameira, J. Computed insight into a peptide inhibitor preventing the induced fit mechanism of MurA enzyme from Pseudomonas aeruginosa (2017), Chem. Biol. Drug Des., 89, 599-607 .
[Boulhissa 2020] Boulhissa, I.; Chikhi, A.; Bensegueni, A.; Ghattas, M.A.; Mokrani, E.H.; Alrawashdeh, S.; Eddin Obaid, D.E. Investigation for new inhibitors of UDP-N-acetylglucosamine enolpyruvyl transferase (MurA) by virtual screening with antibacterial sssessment (2020), Curr. Comput. Aided Drug Des., 17, 214-224.
[Alhaji Isa 2018] Alhaji Isa, M.; Majumdar, R.; Haider, S.; Kandasamy, S. Molecular modelling and dynamic simulation of UDP-N-acetylglucosamine 1-carboxyvinyltransferase (MurA) from Mycobacterium tuberculosis using in silico approach (2018), Inform. Med. Unlocked, 12, 56-66 .
[Sonkar 2019] Sonkar, A.; Shukla, H.; Shukla, R.; Kalita, J.; Tripathi, T. Unfolding of Acinetobacter baumannii MurA proceeds through a metastable intermediate A combined spectroscopic and computational investigation (2019), Int. J. Biol. Macromol., 126, 941-951 .
[Sonkar 2017] Sonkar, A.; Shukla, H.; Shukla, R.; Kalita, J.; Pandey, T.; Tripathi, T. UDP-N-Acetylglucosamine enolpyruvyl transferase (MurA) of Acinetobacter baumannii (AbMurA) Structural and functional properties (2017), Int. J. Biol. Macromol., 97, 106-114 .
[Mihalovits 2019] Mihalovits, L.M.; Ferenczy, G.G.; Keseru, G.M. Catalytic mechanism and covalent inhibition of UDP-N-acetylglucosamine enolpyruvyl transferase (MurA) Implications to the design of novel antibacterials (2019), J. Chem. Inf. Model., 59, 5161-5173 .
[Kumar 2017] Kumar, A.; Saranathan, R.; Prashanth, K.; Tiwary, B.K.; Krishna, R. Inhibition of the MurA enzyme in Fusobacterium nucleatum by potential inhibitors identified through computational and in vitro approaches (2017), Mol. Biosyst., 13, 939-954 .